Reactions and enzymes of one metabolic pathway
-  (EC 2.4.1): Premithramycinone + dTDP-D-olivose <=> Premithramycin A1 + dTDP
   note: glycosyltransferase, mtmGIV mtmTI mtmTII; natural substrates
   ids: KEGG R06716; MetaCyc RXN-13375
-  (EC 2.4.1): Premithramycin A3 + dTDP-D-olivose <=> 3A-Deolivosylpremithramycin B + dTDP
   note: natural substrates
   ids: KEGG R09351; MetaCyc RXN-13380
-  (EC 2.4.1): 3A-Deolivosylpremithramycin B + dTDP-D-olivose <=> Premithramycin B + dTDP
   note: natural substrates
   ids: KEGG R09352; MetaCyc RXN-13381
-  (EC 2.4.1): Premithramycin A1 + dTDP-D-oliose <=> Premithramycin A2' + dTDP
   note: glycosyltransferase, mtmGIII; natural substrates
   ids: KEGG R06717; MetaCyc RXN-13376
-  (EC 2.4.1); no enzyme assigned: Premithramycin A2' + dTDP-D-mycarose <=> Premithramycin A3' + dTDP
   note: glycosyltransferase, mtmGIV and D-mycarose 3-C-methyltransferase; natural substrates
   ids: KEGG R06718; MetaCyc RXN-13377
- no enzyme assigned;  (EC 2.1.1): Premithramycin A3' + S-Adenosyl-L-methionine <=> Premithramycin A3 + S-Adenosyl-L-homocysteine
   note: C-methyltransferase, mtmMII; natural substrates
   ids: KEGG R06719; MetaCyc RXN-13378; SABIO-RK 6294
-  (EC 2.1.1): S-adenosyl-L-methionine + 4-demethylpremithracinone = premithracinone + S-adenosyl-L-homocysteine + H+
   note: natural substrates
   ids: MetaCyc RXN-13390
-  (EC 1.14.13): premithramycin B + dioxygen + NADPH + H+ = premithramycin B lactone + H2O + NADP+
   note: natural substrates
   ids: MetaCyc RXN-13382
-  (EC 1.13.99): 2-[4,5,7,10-tetrahydroxy-3-(3-oxobutanoyl)anthracen-2-yl]acetyl-[PKS-acp] + dioxygen = 2-oxo-2-[4,5,7,10-tetrahydroxy-3-(3-oxobutanoyl)anthracen-2-yl]acetyl-[PKS-acp] + H2O
   note: natural substrates
   ids: MetaCyc RXN-13386
- no enzyme assigned: (4S)-2-acetyl-3,4,8,10,11,12-hexahydroxy-1,4-dihydrotetracen-1-one + dioxygen + NADPH + H+ = 4-demethylpremithracinone + H2O + NADP+
   note: natural substrates
   ids: MetaCyc RXN-13389
-  (EC 2.3.1): holo acp domain within a [polyketide synthase] + acetyl-CoA + malonyl-CoA + H+ = 3,5,7,9,11,13,15,17,19-nonaoxoicosanoyl-[PKS-acp] + CO2 + coenzyme A
   note: natural substrates, generic, polymer, protein
   ids: MetaCyc RXN-13383
-  (EC 1.1.1): mithramycin + NADP+ = mithramycin DK + NADPH + H+
   note: natural substrates
   ids: MetaCyc RXN-13385
-  (EC 1.1.1): (2S)-2-hydroxy-2-[4,5,7,10-tetrahydroxy-3-(3-oxobutanoyl)anthracen-2-yl]acetyl-[PKS-acp] + NADP+ = 2-oxo-2-[4,5,7,10-tetrahydroxy-3-(3-oxobutanoyl)anthracen-2-yl]acetyl-[PKS-acp] + NADPH + H+
   note: natural substrates
   ids: MetaCyc RXN-13387
- no enzyme assigned: (2S)-2-hydroxy-2-[4,5,7,10-tetrahydroxy-3-(3-oxobutanoyl)anthracen-2-yl]acetyl-[PKS-acp] = (4S)-2-acetyl-3,4,8,10,11,12-hexahydroxy-1,4-dihydrotetracen-1-one + holo acp domain within a [polyketide synthase] + H+
   note: natural substrates, generic, polymer, protein
   ids: MetaCyc RXN-13388
- no enzyme assigned: premithramycin B lactone + H2O = mithramycin DK + CO2
   note: natural substrates
   ids: MetaCyc RXN-13384
-  (EC 4.2.1): 3,5,7,9,11,13,15,17,19-nonaoxoicosanoyl-[PKS-acp] = 6-[5-hydroxy-3-oxo-2-(3,5,7-trioxooctanoyl)phenyl]-3,5-dioxohexanoyl-[PKS-acp] + H2O
   note: natural substrates
   ids: MetaCyc RXN-17999
- no enzyme assigned: 6-[5-hydroxy-3-oxo-2-(3,5,7-trioxooctanoyl)phenyl]-3,5-dioxohexanoyl-[PKS-acp] = 2-[4,5,7,10-tetrahydroxy-3-(3-oxobutanoyl)anthracen-2-yl]acetyl-[PKS-acp] + H2O
   note: natural substrates
   ids: MetaCyc RXN-18000
Gene names in square brackets are Swiss-Prot proteins with that EC number.

Pathway: mithramycin biosynthesis (MetaCyc pathway; reactions matched in BKMS-react)